MSRB2: pathway-derived functional interactions
Reactome functional interaction network. Organism: Homo sapiens.

- MSRB2 acts on [catalysis] TXN.